Reaction: CMP + G10794 = CMP-N-acetylneuraminate + Thomsen-Friedenreich antigen
Not balanced or not checked.

The same reaction in each source database:
- KEGG: CMP-N-acetylneuraminate + Thomsen-Friedenreich antigen <=> CMP + G10794

Names: alpha-N-acetylgalactosaminide alpha-2,6-sialyltransferase
EC numbers: 2.4.3.3 (alpha-N-acetylgalactosaminide alpha-2,6-sialyltransferase)
Source identifiers: KEGG R12704
MetaNetX MNXR192782
